Relations of Homo sapiens RTRAF in Comparative Toxicogenomics Database, through Pathway Commons
Gene-to-gene relations here were derived automatically, often by joining two papers through a shared chemical. They need not mean that one gene acts on the other.

RTRAF has its state changed by AQP7 [PMID 11972053, 32406909]; AQP9 [PMID 11972053, 19341753, 32406909]; AS3MT [PMID 28537708, 32406909]; CTSL [PMID 23968587, 32406909]; GSTO1 [PMID 16930657, 32406909]; OGA; PNP [PMID 12928150, 19248796, 32406909]; SLCO1B1 [PMID 16479312, 32406909].
RTRAF is affected by (+)-catechin [PMID 24763279]; 2,2',4,4'-Tetrabromodiphenyl ether [PMID 31675489]; 2,4,6-tribromophenol [PMID 31675489]; 3,3',5,5'-tetrabromobisphenol A [PMID 31675489]; Resveratrol [PMID 23557933]; aflatoxin B1 [PMID 27153756]; all-trans-retinoic acid [PMID 33167477]; aminoglutethimide [PMID 26102013]; arsenite(3-) [PMID 32406909]; benzo[a]pyrene [PMID 27901495]; bisphenol A [PMID 29275510, 31601247, 31675489, 33221593]; chloropicrin [PMID 26352163]; cisplatin [PMID 27392435]; copper(II) sulfate [PMID 19549813]; cyclosporin A [PMID 20106945, 25562108]; disodium selenite [PMID 18175754]; doxorubicin [PMID 29803840]; enzyme inhibitor [PMID 23301498]; fulvestrant [PMID 31601247]; ivermectin [PMID 32959892]; lead(0) [PMID 28903495].
RTRAF is in a complex with G3BP1.